SynGO synapse annotation of Caskin1
GO-CAM causal activity model. Organism: Mus musculus.
Rationale: Figure 5: "Overexpressed Caskin1 was detected predominantly within the somatodendritic region of the transfected neurons, with local enrichment within the dendritic spine heads (Fig. 5F,G). Ultrastructural analyses in Caskin1-V5 and EGFP cotransfected neurons were processed by anti-V5 pre-embedding immunocytochemistry and visualized by DAB precipitates. Our results proved that overexpressed Caskin1 was indeed present in postsynaptic dendritic spines forming synapses (see Fig. 5E)." Figure 7: in immunofluorescence imaging of Caskin-1 and -2 double-knockout mice, overexpressed EGFP-Caskin1 co-localized with endogenous Shank2 at dendritic spines.. Experimental description: M&M: "CD1 (WT), C57Bl6/J (WT), Caskin dKO (Caskin1-/-/2-/-) and Caskin dHZ (Caskin1+/-/2+/-) transgenic mice were housed ..."

Annotated activities:
1. activity of Caskin1 [cell-based assay, confocal microscopy, knockout, over expression analysis: PMID 31727973]
   occurs in: postsynapse (part of glutamatergic synapse (part of hippocampal formation)) [PMID 31727973]

Gene products: Caskin1